Glucosinolate biosynthesis in Candidatus Midichloria mitochondrii
Subsystem of Lesiczka2024 - Genome-scale Metabolic Model Midichloria mitochondrii (BioModels MODEL2404170001), a genome-scale metabolic model of Candidatus Midichloria mitochondrii. It holds 4 reactions and 1 gene.
The model assigns no subsystems; reactions are grouped by the KEGG pathway of their KEGG reaction, so a group may be only a fragment of its pathway.

reaction | equation | compartment | EC | gene rule | PMID
ILETA: Isoleucine transaminase | 2-Oxoglutarate + L-Isoleucine <-> (S)-3-Methyl-2-oxopentanoate + L-Glutamate | cytosol | 2.6.1.42 | Ir9_Mm_00897 | -
LEUTA: Leucine transaminase | 2-Oxoglutarate + L-Leucine <-> 4-Methyl-2-oxopentanoate + L-Glutamate | cytosol | 2.6.1.42, 2.6.1.6, 2.6.1.67 | Ir9_Mm_00897 | -
LEUTAi: Leucine transaminase (irreversible) | 4-Methyl-2-oxopentanoate + L-Glutamate -> 2-Oxoglutarate + L-Leucine | cytosol | 2.6.1.42, 2.6.1.6, 2.6.1.67 | Ir9_Mm_00897 | -
VALTA: Valine transaminase | 2-Oxoglutarate + L-Valine <-> 3-Methyl-2-oxobutanoate + L-Glutamate | cytosol | 2.6.1.42, 2.6.1.6 | Ir9_Mm_00897 | -